Pathway figure: Preparation of Active Peptides from Camellia vietnamensis and Their Metabolic Effects in Alcohol-Induced Liver Injury Cells
Paper: Preparation of Active Peptides from Camellia vietnamensis and Their Metabolic Effects in Alcohol-Induced Liver Injury Cells. Lu Feng, et al. Molecules. 2022 Mar;27(6):1790. PMC8951368, F10

Caption: Bubble diagram of the importance of the metabolic pathway of L-02 cells and the roles of active peptides from Camellia vietnamensis meal and ethanol.
